EC 1.14.14.B9: fatty acid omega2/3-hydroxyase (BRENDA)
Synonyms: CYP4F11, CYP4F12, CYP4F8

Protein:
- CYP4F11 (A8CBR8), CYP4F12 (A8CBS0) (CYP4F11 (A8CBR8): isoform Cyp4F11; CYP4F12 (A8CBS0): isoform Cyp4F12); Macaca fascicularis [Uehara 2015]
- CYP4F8 (P98187), CYP4F12 (Q9HCS2); Homo sapiens [Stark 2005]

Reaction and mechanism:
- (4Z,7Z,10Z,13Z,16Z,19Z)-docosa-4,7,10,13,16,19-hexaenoate + [reduced NADPH-hemoprotein reductase] + O2 = (4Z,7Z,10Z,13Z,16Z)-19,20-epoxydocosa-4,7,10,13,16-pentaenoate + [oxidized NADPH-hemoprotein reductase] + H2O ((1)); Homo sapiens [Stark 2005]
- (4Z,7Z,10Z,13Z,16Z,19Z)-docosa-4,7,10,13,16,19-hexaenoate + [reduced NADPH-hemoprotein reductase] + O2 = (4Z,7Z,10Z,16Z,19Z)-13,14-epoxydocosa-4,7,10,16,19-pentaenoate + [oxidized NADPH-hemoprotein reductase] + H2O ((2)); Homo sapiens [Stark 2005]
- (4Z,7Z,10Z,13Z,16Z,19Z)-docosa-4,7,10,13,16,19-hexaenoate + [reduced NADPH-hemoprotein reductase] + O2 = (4Z,7Z,13Z,16Z,19Z)-10,11-epoxydocosa-4,7,13,16,19-pentaenoate + [oxidized NADPH-hemoprotein reductase] + H2O ((3)); Homo sapiens [Stark 2005]

Substrates and products:
- (4Z,7Z,10Z,13Z,16Z)-docosa-4,7,10,13,16-pentaenoate + [reduced NADPH-hemoprotein reductase] + O2 -> (4Z,7Z,10Z,13Z,16Z)-20-hydroxydocosa-4,7,10,13,16-pentaenoate + [oxidized NADPH-hemoprotein reductase] + H2O (product: main product, plus minor amounts of 21-hydroxy-4,7,10,13,16-(Z)-docosapentaenoic acid, no significant formation of dihydroxycompounds); Homo sapiens [Stark 2005]
- (4Z,7Z,10Z,13Z,16Z,19Z)-docosa-4,7,10,13,16,19-hexaenoate + [reduced NADPH-hemoprotein reductase] + O2 -> (4Z,7Z,10Z,13Z,16Z)-19,20-epoxydocosa-4,7,10,13,16-pentaenoate + [oxidized NADPH-hemoprotein reductase] + H2O (product: formation of 19,20-epoxydocosapentaenoic acid, 16,17-epoxydocosahexaenoic acid, 13,14-epoxydocosahexaenoic acid, and 10,11-epoxydocosahexaenoic acid, no significant formation of 21-hydroxy- or 22-hydroxydocosahexaenoic acid. Reaction is catalyzed by both isoforms CYP4F8 and CYP4F12); Homo sapiens [Stark 2005]
- (4Z,7Z,10Z,13Z,16Z,19Z)-docosa-4,7,10,13,16,19-hexaenoate + [reduced NADPH-hemoprotein reductase] + O2 -> (4Z,7Z,10Z,16Z,19Z)-13,14-epoxydocosa-4,7,10,16,19-pentaenoate + [oxidized NADPH-hemoprotein reductase] + H2O (product: formation of 19,20-epoxydocosapentaenoic acid, 16,17-epoxydocosahexaenoic acid, 13,14-epoxydocosahexaenoic acid, and 10,11-epoxydocosahexaenoic acid, no significant formation of 21-hydroxy- or 22-hydroxydocosahexaenoic acid. Reaction is catalyzed by both isoforms CYP4F8 and CYP4F12); Homo sapiens [Stark 2005]
- (4Z,7Z,10Z,13Z,16Z,19Z)-docosa-4,7,10,13,16,19-hexaenoate + [reduced NADPH-hemoprotein reductase] + O2 -> (4Z,7Z,13Z,16Z,19Z)-10,11-epoxydocosa-4,7,13,16,19-pentaenoate + [oxidized NADPH-hemoprotein reductase] + H2O (product: formation of 19,20-epoxydocosapentaenoic acid, 16,17-epoxydocosahexaenoic acid, 13,14-epoxydocosahexaenoic acid, and 10,11-epoxydocosahexaenoic acid, no significant formation of 21-hydroxy- or 22-hydroxydocosahexaenoic acid. Reaction is catalyzed by both isoforms CYP4F8 and CYP4F12); Homo sapiens [Stark 2005]
- (7Z,10Z,13Z,16Z,19Z)-docosa-7,10,13,16,19-pentaenoate + [reduced NADPH-hemoprotein reductase] + O2 -> (7Z,10Z,13Z,16Z)-19,20-epoxydocosa-7,10,13,16-tetraenoate + [oxidized NADPH-hemoprotein reductase] + H2O (product: formation of 19,20-epoxydocosatetraenoic acid, 16,17-epoxydocosatetraenoic acid, 13,14-epoxydocosatetraenoic acid, and 10,11-epoxydocosatetraenoic acid, no formation of 21-hydroxy- or 22-hydroxydocosapentaenoic acid); Homo sapiens [Stark 2005]
- (7Z,10Z,13Z,16Z,19Z)-docosa-7,10,13,16,19-pentaenoate + [reduced NADPH-hemoprotein reductase] + O2 -> (7Z,10Z,13Z,19Z)-16,17-epoxydocosa-7,10,13,19-tetraenoate + [oxidized NADPH-hemoprotein reductase] + H2O (product: formation of 19,20-epoxydocosapentaenoic acid, 16,17-epoxydocosapentaenoic acid, 13,14-epoxydocosapentaenoic acid, and 10,11-epoxydocosapentaenoic acid, no formation of 21-hydroxy- or 22-hydroxydocosapentaenoic acid); Homo sapiens [Stark 2005]
- (7Z,10Z,13Z,16Z,19Z)-docosa-7,10,13,16,19-pentaenoate + [reduced NADPH-hemoprotein reductase] + O2 -> (7Z,13Z,16Z,19Z)-10,11-epoxydocosa-7,13,16,19-tetraenoate + [oxidized NADPH-hemoprotein reductase] + H2O (product: formation of 19,20-epoxydocosapentaenoic acid, 16,17-epoxydocosapentaenoic acid, 13,14-epoxydocosapentaenoic acid, and 10,11-epoxydocosapentaenoic acid, no formation of 21-hydroxy- or 22-hydroxydocosapentaenoic acid); Homo sapiens [Stark 2005]
- arachidonic acid + [reduced NADPH-hemoprotein reductase] + O2 -> 18-hydroxyarachidonic acid + [oxidized NADPH-hemoprotein reductase] + H2O (product: hydroxylation at C-18); Homo sapiens [Stark 2005]
- astemizole + [reduced NADPH-hemoprotein reductase] + O2 -> ? + [oxidized NADPH-hemoprotein reductase] + H2O; Macaca fascicularis [Uehara 2015]

Cofactors:
- NADPH; Homo sapiens [Stark 2005]

Localisation:
- microsome; Homo sapiens [Stark 2005]

Source tissue:
- liver (isoforms CYP4F2/3, CYP4F11 and CYP4F12, vary 1.3- to 4.3fold, representing 8.0, 2.7 and 0.3% of total immunoquantified CYP1-4 proteins); Macaca fascicularis [Uehara 2015]
- small intestine (isoforms CYP4F2/3, CYP4F11 and CYP4F12 vary 2.4- to 9.7fold, representing 36.4, 2.4 and 9.3% of total immunoquantified CYP1-4 proteins, respectively. CYP4F is the most abundant P450 subfamily in small intestines); Macaca fascicularis [Uehara 2015]

Variants:
- G328E (mutant oxidizes prostaglandin H2 analogs U-51605 and U-44069 as recombinant CYP4F8, but the hydroxylation of arachidonic acid is shifted from C-18 to C-19); Homo sapiens [Stark 2005]
- Y125F (missense mutation in substrate recognition site-1, occuring naturally in low frequency. The variant oxidizes prostaglandin H2 analogs U-51605, i.e. 9,11-diazo-prostadienoic acid, and U-44069, i.e. 9alpha,11alpha-epoxymethano-prostaglandin H2 in omega2 and omega3 position, but 4,7,10,13,16-(Z)-docosatetraenoic acid and 4,7,10,13,16-(Z)-docosapentaenoic acid are not oxidized); Homo sapiens [Stark 2005]

pH optimum:
- 7.4 (assay at); Homo sapiens [Stark 2005]

Temperature optimum:
- 37 °C (assay at); Homo sapiens [Stark 2005]

Cloning:
- expression in Escherichia coli, Saccharomyces cerevisiae; Homo sapiens [Stark 2005]

Application:
- medicine (missense mutation Y125F in substrate recognition site-1 occurs naturally in low frequency. The variant oxidizes two prostaglandin H2 analogs U-51605 and U-44069, but 4,7,10,13,16-(Z)-docosatetraenoic acid and 4,7,10,13,16-(Z)-docosapentaenoic acid are not oxidized); Homo sapiens [Stark 2005]

Names used:
- CYP4F11; Macaca fascicularis [Uehara 2015]
- CYP4F12; Homo sapiens, Macaca fascicularis [Stark 2005, Uehara 2015]
- CYP4F8; Homo sapiens [Stark 2005]

References:
[Stark 2005] Stark, K.; Wongsud, B.; Burman, R.; Oliw, E.H. Oxygenation of polyunsaturated long chain fatty acids by recombinant CYP4F8 and CYP4F12 and catalytic importance of Tyr-125 and Gly-328 of CYP4F8 (2005), Arch. Biochem. Biophys., 441, 174-181.
[Uehara 2015] Uehara, S.; Murayama, N.; Nakanishi, Y.; Nakamura, C.; Hashizume, T.; Zeldin, D.C.; Yamazaki, H.; Uno, Y. Immunochemical quantification of cynomolgus CYP2J2, CYP4A and CYP4F enzymes in liver and small intestine (2015), Xenobiotica, 45, 124-130 .